Small molecule inhibitors and the ALK-Smad signaling pathway
Perspectives of small molecule inhibitors of activin receptor-like kinase in anti-tumor treatment and stem cell differentiation. Xueling Cui, et al. Mol Med Rep. 2019 Jun;19(6):5053-5062. PMC6522871, F2

Small molecule inhibitors and the ALK-Smad signaling pathway. ALK, activin receptor-like kinase; TGF-β, transforming growth factor-β; ActRII, type II activin receptor; TβRII, transforming growth factor-β receptor type II.

Candidate Homo sapiens genes, from OCR of the figure and alias matching: SMAD2, SMAD3, SMAD4
